D-Erythrose (cpd01239) in ModelSEED biochemistry

formula C4H8O4, charge 0, mass 120.0; SMILES O=C[C@H](O)[C@H](O)CO; InChIKey YTBSYETUWUMLBZ-IUYQGCFVSA-N

Synonyms: (2R,3R)-2,3,4-trihydroxybutanal; D-erythro-tetrose

KEGG C01796; MetaCyc ERYTHROSE; ChEBI 27904

Formed in:
- H2O [inside] + ATP [inside] + D-Erythrose [outside] => ADP [inside] + Phosphate [inside] + H+ [inside] + D-Erythrose [inside] (rxn18453, EC 3.6.3.17)
- D-Erythrose [outside] <=> D-Erythrose [inside] (rxn29466)
- H+ [outside] + D-Erythrose [outside] <=> H+ [inside] + D-Erythrose [inside] (rxn29638)
- Sedoheptulose 1-phosphate <=> Glycerone-phosphate + D-Erythrose (rxn42184, EC 4.1.2.13)
- NADP + Phycite <=> NADPH + H+ + D-Erythrose (rxn54760)
- H2O + D-Erythrose4-phosphate => Phosphate + D-Erythrose (rxn56077)
- Phycite + NAD-P-OR-NOP <=> H+ + D-Erythrose + NADH-P-OR-NOP (rxn58458)
Consumed in:
- D-Erythrose <=> D-Erythrulose (rxn53440)